AMP biosynthesis via salvage pathway in Rickettsia africae (strain ESF-5)

Class: Purine metabolism

Sub-pathway: AMP from ADP
Step 1 of 1: Adenylate kinase, gene adk (RAF_ORF0891), UniProt C3PP86, EC 2.7.4.3
  AMP + ATP = 2 ADP [RHEA:12973]
  Location: Cytoplasm
  Evidence for the pathway: by sequence model
